Organism: Shewanella denitrificans OS217
Source: RegPrecise 3
Regulator type: RNA regulatory element
Size: 1 genes in 1 operons
Method: comparative genomics reconstruction; positions are relative to the first gene's start codon

Regulated operons:
- rpsO. Element: CCTCTGGCTGAGTTA... at -57 (score 103.1). Genes: rpsO (Sden_1010): SSU ribosomal protein S15p (S13e).

Regulon: S15 regulon
Biological process: Ribosome biogenesis
Regulator family: RF00114
Regulog: S15 - Shewanellaceae
